2-phenylaminoadenosine
Rattus norvegicus, Comparative Toxicogenomics Database, MeSH C026708

2-phenylaminoadenosine results in increased activity of protein:
- Ren (PMID 2203898)

Effects on cell and tissue processes:
- 2-phenylaminoadenosine results in decreased regulation of blood pressure, in Cardiovascular System (PMID 2203898)
- 2-phenylaminoadenosine results in increased regulation of heart rate, in Cardiovascular System (PMID 2203898)
- 8-(4-sulfophenyl)theophylline inhibits the reaction [2-phenylaminoadenosine results in increased regulation of heart rate], in Cardiovascular System (PMID 2203898)
- 2-phenylaminoadenosine results in increased vasodilation, in Cardiovascular System (PMID 2203898)
